Glycerol degradation via glycerol kinase pathway in Clostridium botulinum (strain Eklund 17B / Type B)

Class: Polyol metabolism

Sub-pathway: sn-glycerol 3-phosphate from glycerol
Step 1 of 1: Glycerol kinase, gene glpK (CLL_A1043), UniProt B2TN12, EC 2.7.1.30
  glycerol + ATP = sn-glycerol 3-phosphate + ADP + H(+) [RHEA:21644]
  Regulation: Activated by phosphorylation and inhibited by fructose 1,6-bisphosphate (FBP).
  Evidence for the pathway: by sequence model
